Reaction: Undecaprenyl-diphosphate-galactose-rhamnose-mannose-abequose + Undecaprenyl-diphosphate-O-antigene-16x = undecaprenyl diphosphate + Undecaprenyl-diphosphate-O-antigene-17x
Not balanced or not checked.
Compounds:
- Undecaprenyl-diphosphate-galactose-rhamnose-mannose-abequose (MNXM1094367; biggM:udcdpgalrmnmanabe)
- Undecaprenyl-diphosphate-O-antigene-16x (MNXM148543; biggM:udcdp16Oag)
- undecaprenyl diphosphate (MNXM1364680; chebi:53042), C55H92O7P2, charge 0, SMILES CC(C)=CCCC(C)=CCCC(C)=CCCC(C)=CCCC(C)=CCCC(C)=CCCC(C)=CCCC(C)=CCCC(C)=CCCC(C)=CCCC(C)=CCOP(=O)(O)OP(=O)(O)O
- Undecaprenyl-diphosphate-O-antigene-17x (MNXM148544; biggM:udcdp17Oag)

The same reaction in each source database:
- BiGG: H+ + Undecaprenyl diphosphate + Undecaprenyl-diphosphate-O-antigene-17x = Undecaprenyl-diphosphate-galactose-rhamnose-mannose-abequose + Undecaprenyl-diphosphate-O-antigene-16x

Names: O antigen polymerase 16 periplasm

Source identifiers: BiGG OAP16pp
MetaNetX MNXR102119
